aminodeoxychorismate synthase (EC 2.6.1.85): catalytic mechanism

The enzyme is composed of two parts, PabA and PabB. In the absence of PabA and glutamine, PabB will still convert ammonia and chorismate into 4-amino-4-deoxychorismate. PabA, a 21kDa subunit, converts glutamine into glutamate only in the presence of stoichiometric amounts of PabB and provides the nucleophile (ammonia) via hydrolysis of glutamine to the PabA subunit. The crystal structure used here is only of PabB, there doesn't appear to be a structure available of both components together. Of the two domains present, the Chlorismate Superfamily Fold is thought to be the site of catalysis, but the second domain, situated in the N-terminus is thought to be involved in regulating an inhibitory feedback mechanism involving tryptophan.
Reference protein: Aminodeoxychorismate synthase component 1, pabB (P05041) of Escherichia coli (strain K12); Aminodeoxychorismate synthase component 2, pabA (P00903) of Escherichia coli (strain K12)
Reaction: chorismate(2-) (CHEBI:29748) + L-glutamine zwitterion (CHEBI:58359) => 4-amino-4-deoxychorismate(1-) (CHEBI:58406) + L-glutamate(1-) (CHEBI:29985)

Catalytic residues:
- Glu170: electrostatic stabiliser, hydrogen bond acceptor, increase acidity, increase basicity, steric role
- Lys274 (Lys274 in PDB 1k0g chain A, CATH 3.60.120.10): activator, hydrogen bond donor, nucleofuge, nucleophile, polar/non-polar interaction
- Cys79: activator, covalently attached, hydrogen bond acceptor, hydrogen bond donor, increase electrophilicity, nucleofuge, nucleophile, proton acceptor, proton donor
- His168: hydrogen bond acceptor, hydrogen bond donor, increase nucleophilicity, proton acceptor, proton donor
- Glu258 (Glu258 in PDB 1k0g chain A, CATH 3.60.120.10): activator, attractive charge-charge interaction, electrostatic stabiliser, hydrogen bond acceptor, hydrogen bond donor, proton acceptor, proton donor

Mechanism proposal 1 (rating 3 of 3): Chorismate is attacked at C(2) by the nucleophilic Lys274, resulting in the conjugate elimination of water from C(4). Glu258 acts as a general acid to the departing water. The imidazol of His168 is proposed to act as a general base towards Cys79, activating the thiol towards nucleophilic attack at the glutamine carbonyl. The anionic tetrahedral intermediate collapses. This generates the ammonia which is subsequently transferred to the aminodeoxychorismate synthase catalytic centre in the PapB subunit through a specific channel. Ammonia formed from the hydrolysis of glutamine attacks at the C(4) position of the chorismate-enzyme adduct, eliminating Lys274. Glu258 acts as a general base, abstracting a proton from the C(4) amino group and regenerating the synthase catalytic site. His168 deprotonates the water, which attacks the enzyme-glutamine complex, forming a tetrahedral intermediate. The tetrahedral intermediate collapses, eliminating Cys79, which deprotonates His168.
Step 1. The chlorismate substrate binds in the synthase domain before glutamine is present [PMID:9575335].. Chorismate is attacked at C(2) by the nucleophilic Lys274, resulting in the conjugate elimination of water from C(4). Glu258 acts as a general acid to the departing water. The reaction proceeds via a Sn2" which maintains the stereochemistry at C(4). A single displacement mechanism would result in stereochemical inversion [PMID:14982443].
Step 2. The imidazol of His168 is proposed to act as a general base towards Cys79, activating the thiol towards nucleophilic attack at the glutamine carbonyl.
Step 3. The anionic tetrahedral intermediate collapses. This generates the ammonia. The ammonia produced in this step is then relayed to the active site contained in PapB (where the 4-amino 4-deoxychorismate is formed) through a channel; similar to the reactions of GMP and CTP synthetase [PMID:11841211].
Step 4. Ammonia formed from the hydrolysis of glutamine attacks at the C(4) position of the chorismate-enzyme adduct, eliminating Lys274.
Step 5. Glu258 acts as a general base, abstracting a proton from the C(4) amino group and regenerating the synthase catalytic site.
Step 6. His168 deprotonates the water, which attacks the enzyme-glutamine complex, forming a tetrahedral intermediate.
Step 7. The tetrahedral intermediate collapses, eliminating Cys79, which deprotonates His168.
Chemical components: bimolecular nucleophilic addition, enzyme-substrate complex formation, inferred reaction step, native state of enzyme regenerated, bimolecular nucleophilic substitution, enzyme-substrate complex cleavage, unimolecular elimination by the conjugate base, overall reactant used, intermediate formation, proton transfer
References: Structure ofEscherichia coliAminodeoxychorismate Synthase: Architectural Conservation and Diversity in Chorismate-Utilizing Enzymes†,‡ (PMID:11841211); Nucleophile Specificity in Anthranilate Synthase, Aminodeoxychorismate Synthase, Isochorismate Synthase, and Salicylate Synthase (PMID:20170126); Conservation of Mechanism in Three Chorismate-Utilizing Enzymes (PMID:14982443); Direct Detection and Kinetic Analysis of Covalent Intermediate Formation in the 4-Amino-4-deoxychorismate Synthase Catalyzed Reaction (PMID:16605270); The mechanism of glutamine-dependent amidotransferases (PMID:9575335); p-Aminobenzoate synthesis in Escherichia coli: Mutational analysis of three conserved amino acid residues of the amidotransferase PabA (PMID:8096767); Structure of aminodeoxychorismate synthase from Stenotrophomonas maltophilia. (PMID:23230967)
